OR5K1: pathway-derived functional interactions
Reactome functional interaction network. Organism: Homo sapiens.

- OR5K1 is functionally linked, without direction, to [same complex, shared input] GNAL, GNB1, GNG13.